UBE2G2
Organism: Homo sapiens

Complexes listed under this subunit:
1. UBE2G2 x3 [PDB; PDB:2cyx]
2. UBE2G2, AUP1 [PDB; PDB:7lew]